Reaction: Adenosine 5'-(3-{5-[(2S)-5-carbamoyl-2-hydroxy-3,4-dihydropyridin-1-yl]-5-deoxy-?-D-ribofuranosyl} dihydrogen diphosphate) (MNXM1093418) + ADP (MNXM40333) = NADH (MNXM10) + AMP (MNXM728294) + phosphate (MNXM9)
Not balanced or not checked.

The same reaction in each source database:
- BiGG: AMP C10H12N5O7P + H+ + Nicotinamide adenine dinucleotide - reduced + Phosphate = ADP C10H12N5O10P2 + Adenosine 5'-(3-{5-[(2S)-5-carbamoyl-2-hydroxy-3,4-dihydropyridin-1-yl]-5-deoxy-?-D-ribofuranosyl} dihydrogen diphosphate)

Names: NADHX dehydratase

Source identifiers: BiGG NADHXD
MetaNetX MNXR159747
